EC 3.1.3.66: phosphatidylinositol-3,4-bisphosphate 4-phosphatase

Reaction catalysed:
- a 1,2-diacyl-sn-glycero-3-phospho-(1D-myo-inositol-3,4-bisphosphate) + H2O = a 1,2-diacyl-sn-glycero-3-phospho-(1D-myo-inositol-3-phosphate) + phosphate
Other names: D-myo-inositol-3,4-bisphosphate 4-phosphohydrolase; inositol-3,4-bisphosphate 4-phosphatase; inositol polyphosphate 4-phosphatase; inositol polyphosphate 4-phosphatase type II; phosphoinositide 4-phosphatase
Comments:
- Magnesium-independent.
- This enzyme still works when the 2,3-bis(acyloxy)propyl group is removed, i.e., it hydrolyzes Ins(1,3,4)P3 to Ins(1,3)P2.
- It also converts Ins(3,4)P2 into Ins-3-P.
Class: Hydrolases (EC 3.-.-.-) > Acting on ester bonds (EC 3.1.-.-) > Phosphoric monoester hydrolases (EC 3.1.3.-)
Rhea reactions: a 1,2-diacyl-sn-glycero-3-phospho-(1D-myo-inositol-3,4-bisphosphate) + H2O = a 1,2-diacyl-sn-glycero-3-phospho-(1D-myo-inositol-3-phosphate) + phosphate (RHEA:17193)
Pathways recorded on its proteins:
- Signal transduction; phosphatidylinositol signaling pathway (8)

Swiss-Prot proteins (8 in 5 organisms):
- Homo sapiens (Human): INPP4A (Q96PE3), INPP4B (O15327)
- Macaca fascicularis (Crab-eating macaque) (Cynomolgus monkey): INPP4B (Q4R4D7)
- Mus musculus (Mouse): Inpp4a (Q9EPW0), Inpp4b (Q6P1Y8)
- Pongo abelii (Sumatran orangutan) (Pongo pygmaeus abelii): INPP4B (Q5RA60)
- Rattus norvegicus (Rat): Inpp4a (Q62784), Inpp4b (Q9QWG5)
